Polysialic acid acetylated at O-7 (Homo sapiens): relations recorded in HumanCyc
These relations were computed from reaction records, so a cited paper may support only one of the underlying steps.

Polysialic acid acetylated at O-7 is produced from acetyl-CoA(4-); alpha-2,8-linked polymer of sialic acid.